C1y-C1z:*-O1a:C1b+C1x+C5x-C1b+C1x+C5x
KEGG reaction class RC03303 (atom-type changes at the reaction centre, the different atoms and the matched atoms)

Substrate-product pairs
C20916 / Tabtoxin

Reactions
C20916 <=> Tabtoxin (R10890)

Pathways
Monobactam biosynthesis (rn00261)
Biosynthesis of secondary metabolites (rn01110)

Orthologs
putative 2-oxoglutarate oxygenase (K19110)
